Regulon: PsrA regulon
Organism: Pseudomonas syringae pv. tomato str. DC3000
Source: CollecTF
Regulator gene: Q87ZC1, transcriptional regulator PsrA

Activated targets (1):
- rpoS (PSPTO_1565), RNA polymerase sigma factor RpoS: site CAAACGGCAGTTTG at NC_004578.1:1726656-1726669, Beta-gal reporter assay, EMSA, Visual sequence inspection, PMID 17400767

Repressed targets (2):
- psrA (PSPTO_3508), transcriptional regulator PsrA: site CAAACGTTCGTTTG at NC_004578.1:3961151-3961164, Beta-gal reporter assay, EMSA, Visual sequence inspection, PMID 17400767
- PSPTO_RS18350 (PSPTO_3549), TetR/AcrR family transcriptional regulator: site TAAACGCACGTTTG at NC_004578.1:4005258-4005271, Beta-gal reporter assay, EMSA, Visual sequence inspection, PMID 17400767
